Organisms with evidence: Aliivibrio fischeri, Bacillus subtilis, Escherichia coli, Salmonella enterica enterica serovar Typhimurium
Source: MetaCyc

Reactions in order:
1. S-adenosyl-L-homocysteine + H2O => S-ribosyl-L-homocysteine + adenine (EC 3.2.2.9)
   enzyme: S-adenosylhomocysteine nucleosidase [Escherichia coli], encoded by mtn (b0159); inhibited by 5'-ethylthioadenosine (competitive), 5'-(methylsulfanyl)formycin, 5'-chloroformycin, S-formycinylhomocysteine, 5'-(methylsulfanyl)tubercidin, 5'-n-propylthioadenosine (competitive), formycin A, S-tubercidinylhomocysteine; located in cytosol
   enzyme: S-adenosylhomocysteine nucleosidase [Klebsiella pneumoniae], encoded by mtnN (Q9R4A1)
   enzyme: adenosylhomocysteine nucleosidase [Helicobacter pylori], encoded by mqnB (HP_0089)
   enzyme: S-adenosylhomocysteine nucleosidase [Vibrio cholerae], encoded by mtnN (VC_2379)
   enzyme: S-adenosylhomocysteine nucleosidase [Bacillus subtilis], encoded by mtnN (BSU27270)
   enzyme: S-adenosylhomocysteine nucleosidase [Escherichia coli ATCC 25922], encoded by mtnN (C3TPS2)
2. S-ribosyl-L-homocysteine => L-homocysteine + autoinducer 2 (EC 4.4.1.21)
   enzyme: S-ribosylhomocysteine lyase [Bacillus subtilis], encoded by luxS (BSU30670); cofactors: Fe2+
   enzyme: S-ribosylhomocysteine lyase [Porphyromonas gingivalis], encoded by luxS (PG_0498); cofactors: Fe2+
   enzyme: S-ribosylhomocysteine lyase [Escherichia coli], encoded by luxS (b2687); located in cytosol
   enzyme: S-ribosylhomocysteine lyase [Vibrio harveyi], encoded by luxS (B0LUE4); cofactors: Fe2+
   enzyme: S-ribosylhomocysteine lyase [Helicobacter pylori], encoded by luxS (HP_0105)
3. 5-methyltetrahydropteroyl tri-L-glutamate + L-homocysteine => tetrahydropteroyl tri-L-glutamate + L-methionine (EC 2.1.1.14)
   enzyme: 5-methyltetrahydropteroyltriglutamate:homocysteine S-methyltransferase, gene not recorded (protein methionine synthase)
   enzyme: methionine synthase [Arabidopsis thaliana], encoded by AtMS2 (At3g03780); located in cytosol
   enzyme: cobalamin-independent homocysteine transmethylase [Escherichia coli], encoded by metE (b3829); cofactors: Zn2+; inhibited by EDTA, 5-methyl-tetrahydropteroyl-α-glutamylglutamate, pteroyl-γ-glutamyl-γ-glutamylglutamate (competitive), tetrahydropteroyl-α-glutamylglutamate (competitive); located in cytosol
   enzyme: cobalamin-independent homocysteine transmethylase [Bacillus subtilis], encoded by metE (BSU13180)
   enzyme: cobalamin-independent methionine synthase [Corynebacterium glutamicum], encoded by metE (Cgl1139)
   enzyme: homocysteine methyltransferase [Saccharomyces cerevisiae], encoded by met6 (YER091C)
   enzyme: methionine synthase, gene not recorded; inhibited by phosphate, EDTA
   enzyme: methionine synthase, gene not recorded
   enzyme: cobalamin-independent homocysteine transmethylase [Solanum tuberosum], encoded by StMS1
   enzyme: cobalamin-independent homocysteine transmethylase [Arabidopsis thaliana], encoded by AtMS1; located in cytosol
   enzyme: cobalamin-independent homocysteine transmethylase [Catharanthus roseus], encoded by metE; located in cytosol
4. ATP + L-methionine + H2O => S-adenosyl-L-methionine + phosphate + diphosphate (EC 2.5.1.6)
   enzyme: methionine adenosyltransferase, gene not recorded; cofactors: Co2+, Mn2+, Mg2+; activated by ammonium, K+; inhibited by GTP, cycloleucine, diphosphate, phosphate, S-adenosyl-L-methionine, ADP, L-ethionine, CTP, triphosphate
   enzyme: methionine adenosyltransferase [Saccharomyces cerevisiae], encoded by sam2 (YDR502C)
   enzyme: methionine adenosyltransferase [Saccharomyces cerevisiae], encoded by sam1 (YLR180W); cofactors: Mg2+, K+; activated by S-adenosyl-L-methionine; inhibited by GTP (competitive), cycloleucine (competitive), diphosphate (competitive), triphosphate (competitive), S-adenosyl-L-methionine, (2S)-2-aminohex-4-ynoate (competitive), trifluoromethionine (competitive), (2S,4Z)-2-aminohex-4-enoate (competitive)
   enzyme: S-adenosylmethionine synthase [Homo sapiens], encoded by MAT2B (MSTP045) + MAT2A (P31153)
   enzyme: methionine adenosyltransferase [Helicobacter pylori], encoded by metK (HP_0197); cofactors: Mg2+
   enzyme: methionine adenosyltransferase [Rattus norvegicus], encoded by Mat1a (P13444); inhibited by diphosphate, S-adenosyl-L-methionine
   enzyme: S-adenosylmethionine synthetase [Homo sapiens], encoded by MAT1A (Q00266)
   enzyme: methionine adenosyltransferase [Arabidopsis thaliana], encoded by SAM1 (At1g02500)
   enzyme: methionine adenosyltransferase [Oryza sativa], encoded by SAMS2 (Os01g0323600)
   enzyme: methionine adenosyltransferase [Escherichia coli], encoded by metK (b2942); cofactors: K+, Mg2+; inhibited by diimidotriphosphate (competitive), adenylyl-imidodiphosphate (competitive), UO2+, phosphate (noncompetitive), diphosphate (noncompetitive), triphosphate (competitive), L-norleucine, S-adenosyl-L-methionine (competitive), 3-(sulfanylcarbamoyl)-L-alanine (competitive); located in cytosol
   enzyme: S-adenosylmethionine synthetase [Bacillus subtilis], encoded by metK (BSU30550); cofactors: Mg2+; activated by K+ (allosteric)
   enzyme: methionine adenosyltransferase [Catharanthus roseus], encoded by SAMS1; located in cytoplasm

Genes (19): mtn, mtnN, mqnB, luxS, AtMS2, metE, met6, StMS1, AtMS1, sam2, sam1, MAT2B, MAT2A, metK, Mat1a, MAT1A, SAM1, SAMS2, SAMS1

Pathway name: S-adenosyl-L-methionine salvage I

Identifier: PWY-6151
Synonyms: SAM cycle; activated methyl cycle; AMC; S-adenosyl-L-methionine cycle I
Pathway class: S-adenosyl-L-methionine Biosynthesis
Linked pathways: autoinducer 2 -> autoinducer AI-2 biosynthesis I
Expected taxonomic range: Archaea; Bacteria
Key reactions: S-ribosylhomocysteine lyase; S-adenosylhomocysteine nucleosidase
References: PMID 18803868, 15215334

Summary:
About 20% of the L-methionine pool is used as a building block of proteins. The rest is converted to S-adenosyl-L-methionine (SAM), the major methyl donor in the cell. When SAM donates its methyl group, it is converted to S-adenosyl-L-homocysteine. This molecule can be recycled back to SAM via the S-adenosyl-L-methionine cycle, also known as the activated methyl cycle (AMC).

There are two main variations of this pathway, one found mostly in prokaryotes, while the other is found predominantly, but not exclusively, in eukaryotes. The main difference between the variants is the processing of S-adenosyl-L-homocysteine (SAH), the immediate product of the methylation reactions.

In the first pathway (described in S-adenosyl-L-methionine cycle I) SAH is first hydrolyzed to S-ribosyl-L-homocysteine by the MTA/SAH nucleosidase, followed by conversion to L-homocysteine by S-ribosylhomocysteine lyase. In the second pathway, which is described in S-adenosyl-L-methionine cycle II, SAH is hydrolyzed to L-homocysteine in a single step, catalyzed by S-adenosylhomocysteine hydrolase.

The cycle continues with the methylation of L-homocysteine to L-methionine using a methyl group from a methylated folate. In some organisms, including Homo sapiens, this reaction is catalyzed by a cobalamin-dependent methionine synthase (EC 2.1.1.13). In other organisms, such as Bacillus subtilis, the reaction is catalyzed by a cobalamin-independent methionine synthase (EC 2.1.1.14). Yet some organisms, such as Escherichia coli and Corynebacterium glutamicum, have both enzymes, as described in the pathway L-methionine biosynthesis III. In Escherichia coli the reaction catalyzed by the B12-dependent enzyme is more than 100-fold faster than the reaction catalyzed by the B12-independent isoenzyme [PMID 15215334].

Finally, the cycle is completed with the regeneration of SAM by S-adenosylmethionine synthetase.
